Relations of Homo sapiens KRTAP4-5 in Comparative Toxicogenomics Database, through Pathway Commons

KRTAP4-5 is affected by Resveratrol [PMID 23557933]; aflatoxin B1 [PMID 27153756]; benzo[a]pyrene [PMID 27901495].